Enzyme: (+)-sabinene 3-hydroxylase
EC 1.14.13.153
Class: Oxidoreductases > Acting on paired donors, with incorporation or reduction of molecular oxygen > With NADH or NADPH as one donor, and incorporation of one atom of oxygen into the other donor
Systematic name: (+)-sabinene,NADPH:oxygen oxidoreductase (3-hydroxylating)

## Reaction
  (+)-sabinene + NADPH + H+ + O2 = (+)-cis-sabinol + NADP+ + H2O

## Reactions in KEGG
  (+)-Sabinene + NADPH + H+ + Oxygen <=> (+)-cis-Sabinol + NADP+ + H2O (R09935)

## Substrates
  (+)-sabinene; NADPH; H+; O2

## Products
  (+)-cis-sabinol; NADP+; H2O

## Comment
  Requires cytochrome P-450. The enzyme has been characterized from Salvia officinalis (sage).

## History
  EC 1.14.13.153 created 2012

## References
  Karp F et al. Metabolism of monoterpenes: demonstration of the hydroxylation of (+)-sabinene to (+)-cis-sabinol by an enzyme preparation from sage (Salvia officinalis) leaves. Arch Biochem Biophys 256:179-93 (1987) PMID:3111374
